Plausible biosynthetic pathway leading to atisine in A
Molecular dissection of pathway components unravel atisine biosynthesis in a non-toxic Aconitum species, A. heterophyllum Wall. Varun Kumar, et al. 3 Biotech. 2016 Jun;6(1):106. PMC4835424, F1

Plausible biosynthetic pathway leading to atisine in A. heterophyllum. The metabolic network has been constructed by including glycolysis, phosphorylated, glycerate, glycolate, MVA/MEP and diterpene biosynthetic pathways. Question marks indicate missing enzymes with no available information. Green color represents the positions of enzymes identified as candidate genes in atisine biosynthesis. Abbreviations are elaborated in supplementary Table 4

Possible Homo sapiens genes, matched automatically to the figure's text: GAPDH, PDC, PGP, MVK, KLHL27
